A compound

## Properties
  Formula: C29H48O
  Exact mass: 412.3705
  Mol weight: 412.69

## Reactions
  this compound + 2 Ferrocytochrome b5 + Oxygen + 2 H+ <=> 5-Dehydroavenasterol + 2 Ferricytochrome b5 + 2 H2O (R07486, EC 1.14.19.20)
  Avenastenone + NADPH + H+ <=> this compound + NADP+ (R12401, EC 1.1.1.270)

## Pathways
  Steroid biosynthesis (map00100)
  Metabolic pathways (map01100)
  Biosynthesis of secondary metabolites (map01110)

## Modules
  Phytosterol biosynthesis, squalene 2,3-epoxide => campesterol/sitosterol (M00917)

## Classification
  Lipids > ST  Sterol lipids > ST01 Sterols > ST0104 Stigmasterols and C24-ethyl derivatives

The compound described above: Delta7-Avenasterol
KEGG compound C15782
Also called: 7-Dehydroavenasterol

## Cross-references
  PubChem: 47205107
  LIPIDMAPS: LMST01040154
  KNApSAcK: C00007322
  NIKKAJI: J387.516D
